# 3-Hydroxy-OPC6-CoA <=> trans-2-Enoyl-OPC6-CoA + H2O
KEGG reaction R07893

Equation
3-Hydroxy-OPC6-CoA <=> trans-2-Enoyl-OPC6-CoA + H2O

Compounds
* H2O (C00001, H2O)
* trans-2-Enoyl-OPC6-CoA (C16332, C37H58N7O18P3S)
* 3-Hydroxy-OPC6-CoA (C16333, C37H60N7O19P3S)

Substrate-product pairs
* trans-2-Enoyl-OPC6-CoA / 3-Hydroxy-OPC6-CoA (RC01095)

Pathways
* alpha-Linolenic acid metabolism (map00592)
* Metabolic pathways (map01100)
* Biosynthesis of secondary metabolites (map01110)

Modules
* Jasmonic acid biosynthesis (M00113)

Enzymes
* enoyl-CoA hydratase (EC 4.2.1.17)
* medium-chain-enoyl-CoA hydratase (EC 4.2.1.74)

Orthologs
* enoyl-CoA hydratase/3-hydroxyacyl-CoA dehydrogenase (MFP2, K10527): Arabidopsis MFP2, AIM1
